Organism: Gallus gallus

Receptors in cell-cell communication lists:
1. PRTG (Protogenin): listed by ConnectomeDB2025; PMID 20335479

Ligand: DNAJB11